A compound

## Properties
Formula: C48H74O15
Exact mass: 890.5028
Mol weight: 891.09

## Reactions
Avermectin A2b monosaccharide + dTDP-L-oleandrose <=> this compound + dTDP (R06495, EC 2.4.1.-)

## Pathways
Biosynthesis of 12-, 14- and 16-membered macrolides (map00522)

## Classification
Lipids > PK  Polyketides > PK04 Macrolides and lactone polyketides

Name of this compound: Avermectin A2b
KEGG compound C11960

## Cross-references
CAS: 65195-54-2
PubChem: 14121
ChEBI: 29531
LIPIDMAPS: LMPK04000019
J-GLOBAL: J91.851B
